# FAP: In vitro induction of adipogenesis
Organism: Homo sapiens
SIGNOR pathway: SIGNOR-FAPadipo

This pathway consists of the integration of three pathways: "insulin receptor (INSR)", "glucocorticoids" and "IBMX/rosiglitazone". It focuses on the causal relations occurring between the canonical inducers of adipogenesis used in in-vitro experiments. This pathway integrates and compares data from experiments performed on primary cells or with non-canonical stimuli.

Causal relations, from stimulus to outcome:
- 3-isobutyl-1-methyl-7H-xanthine (small molecule) up-regulates CEBPB (indirect).
  Evidence (PMID 8754811; Homo sapiens): The differentiation of 3t3 preadipocytes into adipocytes is accompanied by a transient induction of c/ebpbeta and c/ebpdelta expression in response to treatment of the cells with methylisobutylxanthine (mix) and dexamethasone (dex), respectively
  Evidence (PMID 11279134; Homo sapiens): The differentiation of 3t3-l1 preadipocytes is regulated in part by a cascade of transcriptional events involving activation of the ccaat/enhancer-binding proteins (c/ebps) and peroxisome proliferator-activated receptor gamma (ppargamma) by dexamethasone (dex), 3-isobutyl-1-methylxanthine (mix), and insulin
- 3-isobutyl-1-methyl-7H-xanthine (small molecule) down-regulates the activity of PDE1C by chemical inhibition.
  Evidence (PMID 22014080; Homo sapiens): Until now, very few inhibitors of PDE1 were available for evaluating the contribution of PDE1 in tissue and cell function. Vinpocetine (Ahn et al., 1989) and 8-methoxymethyl-IBMX (Ahn et al., 1997) are common PDE1 inhibitors.
- 3-isobutyl-1-methyl-7H-xanthine (small molecule) down-regulates the activity of PDE1A by chemical inhibition.
  Evidence (PMID 22014080; Homo sapiens): Until now, very few inhibitors of PDE1 were available for evaluating the contribution of PDE1 in tissue and cell function. Vinpocetine (Ahn et al., 1989) and 8-methoxymethyl-IBMX (Ahn et al., 1997) are common PDE1 inhibitors.
- 3-isobutyl-1-methyl-7H-xanthine (small molecule) down-regulates the activity of PDE1B by chemical inhibition.
  Evidence (PMID 22014080; Homo sapiens): Until now, very few inhibitors of PDE1 were available for evaluating the contribution of PDE1 in tissue and cell function. Vinpocetine (Ahn et al., 1989) and 8-methoxymethyl-IBMX (Ahn et al., 1997) are common PDE1 inhibitors.
- 3-isobutyl-1-methyl-7H-xanthine (small molecule) up-regulates PPARG (indirect).
  Evidence (PMID 11279134; Homo sapiens): The differentiation of 3t3-l1 preadipocytes is regulated in part by a cascade of transcriptional events involving activation of the ccaat/enhancer-binding proteins (c/ebps) and peroxisome proliferator-activated receptor gamma (ppargamma) by dexamethasone (dex), 3-isobutyl-1-methylxanthine (mix), and insulin
- dexamethasone (chemical) up-regulates the activity of NR3C1 by chemical activation.
  Evidence (PMID 8282004; Chlorocebus aethiops, COS-1 cell): The sex steroid progesterone bound with an affinity (ki < 0.01 nM) even higher than that of aldosterone to the human mineralocorticoid receptor and effectively antagonized the effect of aldosterone via the human mineralocorticoid receptor in functional co-transfection assays. This indicates that progesterone has potent antimineralocorticoid properties, while its antiglucocorticoid effects were less pronounced. The partial agonistic activities of antihormones in this assay suggest a direct interaction of antihormone-receptor complexes with the response elements on the DNA. aldosterone shows a higher functional sensitivity for the human mineralocorticoid receptor than deoxycorticosterone (higher affinity) or cortisol (similar affinity). Moreover, the very high binding affinity of the human mineralocorticoid receptor for progesterone (k i < 0.0l nM) in combination with the very low agonistic activity indicates that progesterone may act as a potent human mineralocorticoid receptor antagonist that is even more effective than spironolactone (k~ = 5.7 nM), which displays no partial agonistic activity (fig. 4).
- dexamethasone (chemical) up-regulates NR3C1 by chemical activation.
  Evidence (PMID 27660409; Homo sapiens; diabetic macular edema): They differ according to their glucocorticoid-receptor binding affinities (dexamethasone > triamcinolone > fluocinolone) and their lipophilicity (triamcinolone > fluocinolone > dexamethasone), characteristics that may partially explain their relative potencies
  Evidence (PMID 20956975; Homo sapiens): Glucocorticoids, such as dexamethasone, have been used as in vitro inducers of adipogenesis. However, the roles of the glucocorticoid receptor (gr) in adipogenesis have not been well characterized yet. Here, we show that inhibition of gr activity using the gr antagonist ru486 prevents human mesenchymal stem cell and mouse embryonic fibroblast (mef) differentiation into adipocytes
- dexamethasone (chemical) up-regulates PPARG (indirect).
  Evidence (PMID 11279134; Homo sapiens): The differentiation of 3t3-l1 preadipocytes is regulated in part by a cascade of transcriptional events involving activation of the ccaat/enhancer-binding proteins (c/ebps) and peroxisome proliferator-activated receptor gamma (ppargamma) by dexamethasone (dex), 3-isobutyl-1-methylxanthine (mix), and insulin
- dexamethasone (chemical) increases the expression of PPARG (indirect).
  Evidence (PMID 11279134; Mus musculus): The differentiation of 3t3-l1 preadipocytes is regulated in part by a cascade of transcriptional events involving activation of the ccaat/enhancer-binding proteins (c/ebps) and peroxisome proliferator-activated receptor gamma (ppargamma) by dexamethasone (dex), 3-isobutyl-1-methylxanthine (mix), and insulin
- dexamethasone (chemical) up-regulates CEBPB (indirect).
  Evidence (PMID 11279134; Homo sapiens): The differentiation of 3t3-l1 preadipocytes is regulated in part by a cascade of transcriptional events involving activation of the ccaat/enhancer-binding proteins (c/ebps) and peroxisome proliferator-activated receptor gamma (ppargamma) by dexamethasone (dex), 3-isobutyl-1-methylxanthine (mix), and insulin
- rosiglitazone (chemical) up-regulates the activity of PPARG by chemical activation.
  Evidence (PMID 7768881; Chlorocebus aethiops): An antidiabetic thiazolidinedione is a high affinity ligand for peroxisome proliferator-activated receptor gamma (PPAR gamma)
- INS (Insulin) increases the expression of PPARG by transcriptional regulation (indirect).
  Evidence (PMID 11279134; Mus musculus, 3T3-L1 cell): The differentiation of 3t3-l1 preadipocytes is regulated in part by a cascade of transcriptional events involving activation of the ccaat/enhancer-binding proteins (c/ebps) and peroxisome proliferator-activated receptor gamma (ppargamma) by dexamethasone (dex), 3-isobutyl-1-methylxanthine (mix), and insulin
- INS up-regulates the activity of INSR by binding.
  Evidence (PMID 16956584; Cricetulus griseus): Insulin binds to the alpha subunit of the insulin receptor (IR) on the cell surface.
  Evidence (PMID 2550426; Homo sapiens): Our previous studies indicated that amino acid residues 240-250 in the cysteine-rich region of the human insulin receptor alpha-subunit constitute a site in which insulin binds.
- INS up-regulates AKT (protein family) (indirect).
  Evidence (PMID 12530968; Mus musculus): The forkhead transcription factor foxo1 is regulated by insulin via akt-dependent phosphorylation and nuclear exclusion.
- INS up-regulates CEBPB (indirect).
  Evidence (PMID 11279134; Mus musculus, 3T3-L1 cell): The differentiation of 3t3-l1 preadipocytes is regulated in part by a cascade of transcriptional events involving activation of the ccaat/enhancer-binding proteins (c/ebps) and peroxisome proliferator-activated receptor gamma (ppargamma) by dexamethasone (dex), 3-isobutyl-1-methylxanthine (mix), and insulin
- INS down-regulates the activity of FOXO1 (indirect).
  Evidence (PMID 10358076; Homo sapiens): Insulin disrupts irs-dependent transactivation by fkhr, and phosphorylation of ser-256 by pkb is necessary and sufficient to mediate this effect.
- INS down-regulates GATA2 (indirect).
  Evidence (PMID 15837948; Homo sapiens, monocyte): We show that insulin induces gata2 phosphorylation on serine 401 in a pi-3k/akt-dependent manner. Insulin-dependent phosphorylation of serine 401 impairs gata2 translocation to the nucleus and its dna binding activity
- ADCY1 (Adenylate cyclase type 1) up-regulates 3',5'-cyclic AMP (small molecule) by chemical modification.
  Evidence (PMID 17251915; Homo sapiens): Typically Gas stimulates adenylyl cyclase and increases levels of cyclic amp (camp), whereas galfai inhibits adenylyl cyclase and lowers camp levels, and members of the galfaq family bind to and activate phospholipase c (plc), which cleaves phosphatidylinositol bisphosphate (pip2) into diacylglycerol and inositol triphosphate (ip3). The gbeta subunits and ggamma subunits function as a dimer to activate many molecules, including phospholipases, ion channels and lipid kinases.
  Evidence (PMID 22863277; Homo sapiens): To further explore the role of camp signaling in the hippo pathway, we treated cells with forskolin, an activator of adenylyl cyclase that results in cAMP production.
- ADCY1 up-regulates the activity of PRKACA (indirect).
  Evidence (PMID 27065076; Homo sapiens): Adenylate cyclases (AC) produce cAMP from adenosin-tri-phosphate (ATP). High levels of cytosolic cAMP lead to activation of protein kinase A (PKA)
- ADCY1 up-regulates the quantity of 3',5'-cyclic AMP (small molecule) by chemical modification.
  Evidence (PMID 15385642; Homo sapiens): Adenylyl cyclases (AC), a family of enzymes that catalyze the synthesis of cyclic AMP, are critical regulators of cellular functions.
- 3',5'-cyclic AMP (small molecule) up-regulates PRKACA by chemical activation.
  Evidence (PMID 22863277; Homo sapiens, HEK-293 cell): The cAMP signaling cascade can activate protein kinase a (PKA)
  Evidence (PMID 16293724; Homo sapiens): Pge2 receptors are coupled to the G protein Gs, which causes accumulation of cyclic adenosine monophosphate (cAMP) and activates protein kinase a (PKA), we confirmed that PGE2 treatment or transfection of cells with the active catalytic subunit of PKA also stimulated the activity of a cAMP-responsive-element driven reporter gene (CRE-luc).
- NR3C1 (Glucocorticoid receptor) up-regulates the quantity of PPARG by transcriptional regulation (indirect).
  Evidence (PMID 8754811; Mus musculus, 3T3-L1 cell): Induction of peroxisome proliferator-activated receptor gamma during the conversion of 3T3 fibroblasts into adipocytes is mediated by C/EBPbeta, C/EBPdelta, and glucocorticoids. The dose of DEX required to promote maximal expression of PPARg mRNA is approximately 10 nM, which is within the range of the Kd for the association of DEX with the glucocorticoid receptor in 3T3-L1 cells.
- NR3C1 up-regulates the activity of CEBPB by binding.
  Evidence (PMID 9428795; Rattus norvegicus): We have shown that one of the functions of the GR to activate transcription of the AGP gene is to recruit C/EBPbeta and to maintain it bound at its target DNA sequences (SRU)
  Evidence (PMID 11279134; Mus musculus, 3T3-L1 cell): The differentiation of 3T3-L1 preadipocytes is regulated in part by a cascade of transcriptional events involving activation of the CCAAT/enhancer-binding proteins (C/EBPs) and peroxisome proliferator-activated receptor gamma (PPARgamma) by dexamethasone (DEX), 3-isobutyl-1-methylxanthine (MIX), and insulin
- NR3C1 increases the expression of PPARG by transcriptional regulation (indirect).
  Evidence (PMID 11279134; Mus musculus, 3T3-L1 cell): The differentiation of 3T3-L1 preadipocytes is regulated in part by a cascade of transcriptional events involving activation of the CCAAT/enhancer-binding proteins (C/EBPs) and peroxisome proliferator-activated receptor gamma (PPARgamma) by dexamethasone (DEX), 3-isobutyl-1-methylxanthine (MIX), and insulin
  Evidence (PMID 27777311; Mus musculus, preadipocyte cell line): We observed GR binding on or near Cebpβ, Cebpδ, Klf5, Klf9, Cebpα, and Pparγ gene loci at 4 h but not at 0 h of adipogenesis. Thus, at least one of the mechanisms by which GR promotes adipogenesis in culture is by directly activating the expression of multiple adipogenic TFs.
  Evidence (PMID 10649448; Mus musculus, 3T3-L1 cell): The dose of DEX required to promote maximal expression of PPARg mRNA is approximately 10 nM, which is within the range of the Kd for the association of DEX with the glucocorticoid receptor in 3T3-L1 cells
- NR3C1 increases the expression of CEBPB by transcriptional regulation (indirect).
  Evidence (PMID 27777311; Mus musculus, preadipocyte cell line): We show that in addition, DEX-bound GR directly promotes the expression of adipogenic TFs, including C/EBPβ, Klf5, Klf9, and C/EBPα.
- NR3C1 up-regulates HDAC1 by binding.
  Evidence (PMID 18762022; Rattus norvegicus): The GR directly interferes with Hes1 promoter activity, triggering the recruitment of histone deacetylase (HDAC) activities to the Hes1 gene
- INSR (Insulin receptor) up-regulates the activity of INSR by phosphorylation at Tyr1190 (DIYETDYyRKGGKGL), Tyr1361 (SYEEHIPyTHMNGGK), Tyr1185 (FGMTRDIyETDYYRK), Tyr1189 (RDIYETDyYRKGGKG), Tyr992 (DGPLGPLyASSNPEY), Tyr1355 (SLGFKRSyEEHIPYT), Tyr999 (YASSNPEyLSASDVF), Tyr1011 (DVFPCSVyVPDEWEV).
  Evidence (PMID 2449432; in vitro): We identified the major autophosphorylation sites in the insulin receptor and correlated their phosphorylation with the phosphotransferase activity of the receptor on synthetic peptides. We conclude that 1) autophosphorylation of the insulin receptor begins by phosphorylation of Tyr-1146 and either Tyr-1150 or Tyr-1151;
  Evidence (PMID 3166375; in vitro): This approach revealed that insulin stimulates autophosphorylation of the insulin-receptor beta-subunit in vitro on at least seven tyrosine residues distributed among three distinct domainsAt least two further tyrosine residues appeared to be phosphorylated after those in domains 2 and 3. These residues probably residue within a domain lying in close proximity to the inner face of the plasma membrane containing tyrosines 953, 960 and 972
- INSR up-regulates the activity of PI3K (complex) by phosphorylation at Tyr607 (NENTEDQySLVEDDE), Tyr368 (STKMHGDyTLTLRKG), Tyr580 (LRKTRDQyLMWLTQK).
  Evidence (PMID 8385099; Chlorocebus aethiops, COS-7 cell): The alpha-type 85-kDa subunit of phosphatidylinositol 3-kinase is phosphorylated at tyrosines 368, 580, and 607 by the insulin receptor.
- PRKACA (cAMP-dependent protein kinase catalytic subunit alpha) up-regulates the activity of PPARG (indirect).
  Evidence (PMID 20638365; Mus musculus, 3T3-L1 cell): Here we showed that cAMP-induced activation of protein kinase A (PKA) and Akt is essential for the transcriptional activation of PPAR-gamma
- PRKACA up-regulates the activity of CREB1 by phosphorylation at Ser119 (EILSRRPsYRKILND).
  Evidence (PMID 8336722; Rattus norvegicus, PC-12 cell): The degree of CREB phosphorylation, assessed with antiserum specific for CREB phosphorylated at Ser-133, correlated with the amount of PKA liberated. The time course of phosphorylation closely paralleled the nuclear entry of the catalytic subun
  Evidence (PMID 15568017; Mus musculus, embryonic cell line): Using a combination of in vitro explant assays, mutant analysis and gene delivery into mouse embryos cultured ex vivo, we demonstrate that adenylyl cyclase signalling via PKA and its target transcription factor CREB are required for WNT-directed myogenic gene expression.
  Evidence (PMID 21902831; Homo sapiens, skeletal muscle): Phosphorylation of CREB by PKA allows it to initiate the transcription of genes that contain a CRE element, two of which are PAX3 and MYF5.
  Evidence (PMID 15568017; Mus musculus, myotome): We demonstrate that adenylyl cyclase signalling via PKA and its target transcription factor CREB are required for Wnt-directed myogenic gene expression.
- CEBPB (CCAAT/enhancer-binding protein beta) up-regulates the quantity of PPARG by transcriptional regulation.
  Evidence (PMID 16431920; Mus musculus): These data suggest that c/CEBP beta activates a single unified pathway of adipogenesis involving its stimulation of PPARgamma expression, which then activates C/EBP alpha expression by dislodging HDAC1 from the promoter for degradation in the proteasome
  Evidence (PMID 7557387; Mus musculus): Induction of C/EBP beta DNA-binding activity in NIH-3T3 beta 2 cells exposed to dexamethasone in the presence of insulin and fetal bovine serum activates the expression of an adipocyte-specific nuclear hormone receptor, PPAR gamma, that stimulates the conversion of these fibroblasts into committed preadipocytes
- CEBPB up-regulates Adipogenesis (phenotype) (indirect).
  Evidence (PMID 11884404): Overexpression and ribozyme-mediated targeting of transcriptional coactivators CREB-binding protein and p300 revealed their indispensable roles in adipocyte differentiation through the regulation of peroxisome proliferator-activated receptor gamma.
  Evidence (PMID 25451943; Mus musculus, 3T3-L1 cell): Adipogenesis is controlled by a transcriptional cascade composed of a large number of transcriptional factors, among which CCAAT/enhancer-binding protein (C/EBP) β plays an essential role.
- GATA2 (Endothelial transcription factor GATA-2) down-regulates the activity of PPARG.
  Evidence (PMID 20510530; Homo sapiens): GATA2 interacts directly with PPARG and C/EBP a , which may deplete PPARG involved in the promotion of adipogenesis
- GATA2 increases the expression of GATA2 by transcriptional regulation (indirect).
  Evidence (PMID 27545880; Homo sapiens): GATA-2 phosphorylation facilitates GATA-2 chromatin occupancy at GATA-2 target genes. GATA-2 stimulates GATA2 transcription through positive autoregulation
- GATA2 down-regulates the quantity of PPARG by transcriptional regulation.
  Evidence (PMID 19772889; Homo sapiens): These findings indicate that fatty marrow replacement in AA patients can be explained by downregulation of GATA-2 and overexpression of PPARgamma in MSCs. Decreased expression of GATA-2 might be responsible for the pathogenesis and development of the clinical features of the disease.
- GATA2 down-regulates Adipogenesis (phenotype) (indirect).
  Evidence (PMID 11021798; Mus musculus): Constitutive gata-2 and gata-3 expression suppressed adipocyte differentiation and trapped cells at the preadipocyte stage.
- PPARG (Peroxisome proliferator-activated receptor gamma) up-regulates Adipogenesis (phenotype) (indirect).
  Evidence (PMID 16150867; Mus musculus): Adipocyte differentiation is regulated largely through the actions of the peroxisome proliferator-activated receptor (PPAR) gamma nuclear receptor
- PPARG down-regulates HDAC1 by relocalization.
  Evidence (PMID 16431920; Homo sapiens): These data suggest that c/ebp beta activates a single unified pathway of adipogenesis involving its stimulation of ppargamma expression, which then activates c/ebp alpha expression by dislodging hdac1 from the promoter for degradation in the proteasome
- PDE1A (Dual specificity calcium/calmodulin-dependent 3',5'-cyclic nucleotide phosphodiesterase 1A) down-regulates the quantity of 3',5'-cyclic AMP (small molecule) by chemical modification.
  Evidence (PMID 22014080; Homo sapiens): PDE1A and PDE1B preferentially hydrolyse cGMP, whereas PDE1C hydrolyses cAMP and cGMP with similar Km values
- FOXO1 (Forkhead box protein O1) represses the expression of PPARG by transcriptional regulation (indirect).
  Evidence (PMID 16670091; Rattus norvegicus): FOXO1 coexpression dose-dependently repressed transcription from either the PPARgamma 1 or PPARgamma2 promoter reporter by 65%, whereas insulin (100 nm, 20-24 h) either partially or completely reversed this effect.
- FOXO1 down-regulates Adipogenesis (phenotype) (indirect).
  Evidence (PMID 12530968; Mus musculus): The present data provide a direct link between insulin signaling through Irs _ PI 3-kinase _ Akt and adipogenesis through Foxo1 phosphorylation. Inhibition of Foxo1 via phosphorylation appears to be required during the clonal expansion phase, and our data show that unrestrained Foxo1 activity prevents terminal differentiation.
  Evidence (PMID 12530968; Mus musculus): Constitutively active Foxo1 prevents the differentiation of preadipocytes, while dominant-negative Foxo1 restores adipocyte differentiation of fibroblasts from insulin receptor-deficient mice.
  Evidence (PMID 18423396; Mus musculus): Akt1/Pkb-alpha was found to be the major regulator of phosphorylation and nuclear export of Foxo1, whose presence in the nucleus strongly attenuates adipocyte differentiation.
- PDE1C (Dual specificity calcium/calmodulin-dependent 3',5'-cyclic nucleotide phosphodiesterase 1C) down-regulates the quantity of 3',5'-cyclic AMP (small molecule) by chemical modification.
  Evidence (PMID 22014080; Homo sapiens): PDE1A and PDE1B preferentially hydrolyse cGMP, whereas PDE1C hydrolyses cAMP and cGMP with similar Km values
- AKT (protein family: AKT1, AKT2, AKT3) down-regulates the activity of FOXO1 by phosphorylation at Thr24 (LPRPRSCtWPLPRPE), Ser319 (TFRPRTSsNASTISG), Ser256 (SPRRRAAsMDNNSKF).
  Evidence (PMID 21440011; Homo sapiens): Phosphorylation of FoxOs by Akt inhibits transcriptional functions of FoxOs and contributes to cell survival, growth and proliferation.The PI3K/Akt signaling regulates cell proliferation and survival in part by phosphorylating FoxOs to promote their interaction with 14-3-3 protein that results in nuclear exclusion and eventual ubiquitin proteasome pathway (UPP)-dependent degradation of FoxOs
  Evidence (PMID 21798082; Homo sapiens): Akt inactivates protein degradation by phosphorylating and thus repressing the transcription factors of the foxo family, and stimulates protein synthesis via the mammalian target of rapamycin (mtor) and glycogen synthase kinase 3b (gsk3b).
  Evidence (PMID 18423396; Mus musculus, MEF cell): Akt1/PKBalpha was found to be the major regulator of phosphorylation and nuclear export of FoxO1, whose presence in the nucleus strongly attenuates adipocyte differentiation
  Evidence (PMID 10377430; in vitro, CV-1 cell): Here we show that the activation of phosphatidylinositol 3 (PI3) kinase by extracellular growth factors induces phosphorylation, nuclear export, and transcriptional inactivation of FKHR1, a member of the FKHR subclass of the forkhead family of transcription factors. Protein kinase B (PKB)/Akt, a key mediator of PI3 kinase signal transduction, phosphorylated recombinant FKHR1 in vitro at threonine-24 and serine-253. Mutants FKHR1(T24A), FKHR1(S253A), and FKHR1(T24A/S253A) were resistant to both PKB/Akt-mediated phosphorylation and PI3 kinase-stimulated nuclear export.
  Evidence (PMID 11237865; Homo sapiens): The transcription factor, forkhead in rhabdomyosarcoma (fkhr), is phosphorylated at three amino acid residues (thr-24, ser-256 and ser-319) by protein kinase b (pkb)alpha.Fkhr (forkhead in rhabdomyosarcoma), afx (all1 fused gene from chromosome x) and fkhrl1 (fkhr-like 1) are phosphorylated directly by pkb in cells, preventing them from stimulating gene transcription and leading to their exit from the nucleus
  Evidence (PMID 10377430; in vitro, CV-1 cell): Here we show that the activation of phosphatidylinositol 3 (PI3) kinase by extracellular growth factors induces phosphorylation, nuclear export, and transcriptional inactivation of FKHR1, a member of the FKHR subclass of the forkhead family of transcription factors. Protein kinase B (PKB)/Akt, a key mediator of PI3 kinase signal transduction, phosphorylated recombinant FKHR1 in vitro at threonine-24 and serine-253. Mutants FKHR1(T24A), FKHR1(S253A), and FKHR1(T24A/S253A) were resistant to both PKB/Akt-mediated phosphorylation and PI3 kinase-stimulated nuclear export. These results indicate that phosphorylation by PKB/Akt negatively regulates FKHR1 by promoting export from the nucleus.
  Evidence (PMID 30519351; Homo sapiens, PANC-1 cell): The results showed that TNC induced the cytoplasmic translocation of pFOXO1 via regulation of AKT activation. As shown in Fig. 3C, stimulation of PANC-1 cells with exogenous TNC markedly increased the phosphorylation of AKT and FOXO1. Our study showed that pFOXO1 translocates from the nucleus to the cell cytoplasm after exogenous TNC treatment, which indicates that its transcriptional activity was inhibited.
- AKT (protein family) down-regulates NR3C1 by phosphorylation at Ser134 (ANLNRSTsVPENPKS).
  Evidence (PMID 24291004; Homo sapiens, acute lymphoblastic leukemia cell): Akt1 impairs glucocorticoid-induced gene expression by direct phosphorylation of nr3c1 at position s134 and blocking glucocorticoid-induced nr3c1 translocation to the nucleus
- AKT (protein family) down-regulates FOXO1 by relocalization.
  Evidence (PMID 18423396; Mus musculus, MEF cell): Akt1/PKBalpha was found to be the major regulator of phosphorylation and nuclear export of FoxO1, whose presence in the nucleus strongly attenuates adipocyte differentiation
- AKT (protein family) down-regulates the activity of GATA2 by phosphorylation at Ser401 (QTRNRKMsNKSKKSK).
  Evidence (PMID 15837948; Homo sapiens, monocyte; PI-3K/Akt-dependent manner.): We show that insulin induces gata2 phosphorylation on serine 401 in a pi-3k/akt-dependent manner. Insulin-dependent phosphorylation of serine 401 impairs gata2 translocation to the nucleus and its dna binding activity
- AKT (protein family) up-regulates PRKACA (indirect).
  Evidence (PMID 16537363; Homo sapiens, neuron): Indicating that akt positively regulates shh signaling by controlling pka-mediated gli inactivation.
- AKT (protein family) down-regulates the activity of FOXA2 by phosphorylation at Thr156 (KTYRRSYtHAKPPYS).
  Evidence (PMID 14500912; Homo sapiens): Foxa-2 physically interacts with Akt, a key mediator of the phosphatidylinositol 3-kinase pathway and is phosphorylated at a single conserved site (T156) that is absent in Foxa-1 and Foxa-3 proteins. This Akt phosphorylation site in Foxa-2 is highly conserved from mammals to insects. Mutant Foxa-2T156A is resistant to Akt-mediated phosphorylation, nuclear exclusion, and transcriptional inactivation of Foxa-2-regulated gene expression.
- AKT (protein family) down-regulates FOXA2 by phosphorylation.
  Evidence (PMID 14500912; Homo sapiens): Foxa-2 physically interacts with Akt, a key mediator of the phosphatidylinositol 3-kinase pathway and is phosphorylated at a single conserved site (T156) that is absent in Foxa-1 and Foxa-3 proteins. This Akt phosphorylation site in Foxa-2 is highly conserved from mammals to insects. Mutant Foxa-2T156A is resistant to Akt-mediated phosphorylation, nuclear exclusion, and transcriptional inactivation of Foxa-2-regulated gene expression.
- AKT (protein family) up-regulates the activity of CREB1 by phosphorylation at Ser119 (EILSRRPsYRKILND).
  Evidence (PMID 9829964; Homo sapiens): The nuclear factor CREB stimulates the expression of cellular genes following its protein kinase A-mediated phosphorylation at Ser-133. Ser-133 phosphorylation, in turn, activates target gene expression by promoting recruitment of the co-activator CBP.  When overexpressed in serum-stimulated cells, Akt/PKB potently induced Ser-133 phosphorylation of CREB and promoted recruitment of CBP.
  Evidence (PMID 9829964; Homo sapiens, HEK-293 cell): When overexpressed in serum-stimulated cells, Akt/PKB potently induced Ser-133 phosphorylation of CREB and promoted recruitment of CBP. Correspondingly, Akt/PKB stimulated target gene expression via CREB in a phospho(Ser-133)-dependent manner.
- CREB1 (Cyclic AMP-responsive element-binding protein 1) increases the expression of CEBPB by transcriptional regulation (indirect).
  Evidence (PMID 14593102; Mus musculus, MEF cell): Expression of constitutively active CREB strongly activated C/EBPbeta promoter-reporter genes, induced expression of endogenous C/EBPbeta, and caused adipogenesis in the absence of the hormonal inducers normally required
- CREB1 increases the expression of HES1 by transcriptional regulation (indirect).
  Evidence (PMID 14614508; Mus musculus, liver): HES-1 is a direct CREB target in vivo.
- HDAC1 (Histone deacetylase 1) down-regulates the quantity of HES1 by transcriptional regulation (indirect).
  Evidence (PMID 18762022; Mus musculus): These data suggest that the GR recruits cellular HDAC activities to the Hes1 promoter, thereby conferring transcriptional repression in response to GC signaling.
- FOXA2 (Hepatocyte nuclear factor 3-beta) increases the expression of DLK1 by transcriptional regulation.
  Evidence (PMID 12865419; Mus musculus): Taken together, these data suggest that Foxa-2 is a direct transcriptional activator of the Pref-1 gene.
- PI3K (complex: PIK3R1, PIK3CA) up-regulates the activity of AKT (protein family) (indirect).
  Evidence (PMID 19573809; Homo sapiens, breast cancer cell): However, here we show through phosphoprotein profiling and functional genomic studies that many PIK3CA mutant cancer cell lines and human breast tumors exhibit only minimal AKT activation and a diminished reliance on AKT for anchorage-independent growth
  Evidence (PMID 12167717; Homo sapiens): PKB induction requires phosphorylation of two critical residues, threonine 308 in the activation loop and serine 473 near the carboxyl terminus. Membrane localization of PKB was found to be a primary determinant of serine 473 phosphorylation. PI3K activity was equally important for promoting phosphorylation of serine 473,
- PI3K (complex) up-regulates the activity of AKT (protein family) by phosphorylation.
  Evidence (PMID 15526160; Homo sapiens): C-Kit promotes survival via PI3-kinase-dependent activation of Akt and phosphorylation of Bad, a pro-apoptotic molecule, at S136 in vivo.
- PI3K (complex) up-regulates the quantity of PIP3 (small molecule) by chemical modification.
  Evidence (PMID 24647478; Homo sapiens): Stimulation of tyrosine kinase receptors initiates a signaling cascade that activates pi3k. Activated pi3k uses pip2 to generate pip3, 24647478
  Evidence (PMID 12040186; Homo sapiens): The activated PI3K converts the plasma membrane lipid phosphatidylinositol-4,5-bisphosphate [PI(4,5)P2] to phosphatidylinositol-3,4,5-trisphosphate [PI(3,4,5)P3].
- PI3K (complex) up-regulates the quantity of PIP3 (small molecule).
  Evidence (PMID 21798082; Homo sapiens): Phosphorylated irs then acts as docking site to recruit and activate phosphatidylinositol-3-kinase (pi3k) which phosphorylates membrane phospholipids, generating phosphoinositide-3,4,5-triphosphate (pip3) from phosphoinositide-4,5-biphosphate. (pip2).
- PIP3 (small molecule) up-regulates the activity of AKT (protein family) by relocalization.
  Evidence (PMID 23633519; Homo sapiens, prostate gland cancer cell): Akt is a serine-threonine protein kinase that plays important roles in cell growth, proliferation and apoptosis. It is activated after binding to phosphatidylinositol phosphates pips) with phosphate groups at positions 3,4 and 3,4,5 on the inositol ring.
  Evidence (PMID 23119004; Homo sapiens): Binding of IGF to IGF-1R activates PI3K to generate PIP3 which in turn recruits and activates proteins that contain a pleckstrin homology ph) domain, including AKT and PDK1.
- PIP3 (small molecule) up-regulates AKT (protein family) by relocalization.
  Evidence (PMID 8645147; Rattus norvegicus): Activated hyperphosphorylated Akt-1 bound to Ptd Ins(3,4,5)P3 -containing vesicles in a similar manner to the inactive dephosphorylated enzyme
- PIP3 (small molecule) up-regulates the activity of PDPK1 by chemical activation.
  Evidence (PMID 9094314; in vitro): We tested the kinase in the presence of several inositol phospholipids and found that only low micromolar concentrations of the D enantiomers of either phosphatidylinositol 3,4,5-triphosphate (PtdIns(3,4,5)P3) or PtdIns(3,4)P2 were effective in potently activating the kinase, which has been named PtdIns(3,4,5)P3-dependent protein kinase-1 (PDK1)
  Evidence (PMID 19951971; Homo sapiens): PIP3 recruits PDK1 and AKT to the plasma membrane, where PDK1 phosphorylates AKT on Thr308 in the activation loop of the kinase domain.
- PIP3 (small molecule) up-regulates the activity of PDPK1 by relocalization.
  Evidence (PMID 21798082; Homo sapiens): Pip3 acts in turn as a docking site for two kinases, phosphoinositide-dependent kinase 1 (PDK1) and AKT, and the subsequent phosphorylation of AKT at serine 308 by PDK1, leading to AKT activation.
  Evidence (PMID 9637919; Chlorocebus aethiops): In response to PDGF, binding of ptdlns (3,4,5)p3 and/or ptdlns(3,4)p2 to the PH domain of PDK-1 causes its translocation to the plasma membrane where it co-localises with PKB, significantly contributing to the scale of PKB activation.
- DLK1 (Protein delta homolog 1) down-regulates Adipogenesis (phenotype) (indirect).
  Evidence (PMID 8500166; Mus musculus): This indicates that pref-1 functions as a negative regulator of adipocyte differentiation, possibly in a manner analogous to EGF-like proteins that govern cell fate decisions in invertebrates.
  Evidence (PMID 22640926; Homo sapiens): We conclude that DLK1(PREF1) is well expressed in human ASC and acts as a negative regulator of adipogenesis.
- HES1 (Transcription factor HES-1) represses the expression of NR3C1 by transcriptional regulation.
  Evidence (PMID 19129776; Homo sapiens): HES1 binding to the promoter of the NC3C1 gene inhibits its expression and results in insufficient production of the encoded glucocorticoid receptor- rendering these cells resistant to treatment with dexamethasone
- HES1 represses the expression of PPARG by transcriptional regulation.
  Evidence (PMID 14614508; Homo sapiens, liver): CREB inhibits hepatic PPAR-gamma expression in the fasted state by stimulating the expression of the Hairy Enhancer of Split (HES-1) gene, a transcriptional repressor that is shown here to be a mediator of fasting lipid metabolism in vivo
  Evidence (PMID 14614508; Homo sapiens, Hep-G2 cell): Overexpression of HES-1 fully repressed PPAR-g even in the presence of the ACREB inhibitor, showing that HES-1 acts downstream of CREB
- HES1 down-regulates the activity of NR3C1.
  Evidence (PMID 24300895; Homo sapiens, U2-OS cell): Altering the expression of HES1 did not obviously affect GR abundance (Figure 3A). However, genome-wide microarrays revealed that overexpression of HES1 resulted in inhibition of GR-mediated changes in the glucocorticoid regulated transcriptome, as compared to non-overexpressing controls
- HES1 down-regulates Adipogenesis (phenotype) (indirect).
  Evidence (PMID 16282371; Mus musculus, 3T3-L1 cell): Notch signaling blocks differentiation of 3T3-L1 preadipocytes, and this can be mimicked by constitutive expression of the Notch target gene Hes-1
- PDPK1 (3-phosphoinositide-dependent protein kinase 1) up-regulates the activity of AKT (protein family) by phosphorylation at Thr308 (KDGATMKtFCGTPEY).
  Evidence (PMID 15718470; Homo sapiens): Akt/PKB activation requires the phosphorylation of Thr308 in the activation loop by the phosphoinositide-dependent kinase 1 (PDK1) and Ser473 within the carboxyl-terminal hydrophobic motif by an unknown kinase.
  Evidence (PMID 15743829; Homo sapiens): 3-phosphoinositide-dependent kinase 1 (PDK1) phosphorylates the activation loop of a number of protein serine/threonine kinases of the AGC kinase superfamily, including protein kinase B (PKB; also called Akt),
  Evidence (PMID 10226025; Rattus norvegicus, brain): Protein kinase B (PKB) is activated by phosphorylation of Thr308 and of Ser473. Thr308 is phosphorylated by the 3-phosphoinositide-dependent protein kinase-1 (PDK1) but the identity of the kinase that phosphorylates Ser473 (provisionally termed PDK2) is unknown.
  Evidence (PMID 9512493; Homo sapiens, muscle, skeletal muscle, myotube): The activation of PKBbeta and PKBamma by PDK11 was accompanied by the phosphorylation of the residues equivalent to Thr308 in PKBalpha, namely Thr309 (PKBbeta) and Thr305 (PKBgamma)
  Evidence (PMID 12808134; Mus musculus): Akt1 and akt2 are phosphorylated and activated by the protein kinase pdk1 at thr-308 or thr-309, respectively, in the activation t-loop, and further activation occurs through phosphorylation at ser-473 or ser-474, respectively. In this paper, we demonstrate that this is indeed the case, and report the purification and initial characterization of a 3 phosphoinositide-dependent protein kinase, pdk1, which activates pkb by phosphorylating it at thr308. Akt is directly phosphorylated and activated by pdk1. Akt/pkb activation requires the phosphorylation of thr308 in the activation loop by the phosphoinositide-dependent kinase 1 (pdk1).
- PDPK1 up-regulates AKT (protein family) by phosphorylation.
  Evidence (PMID 21798082; Homo sapiens): Positive feedback involves mtorc2, which phosphorylates akt at serine 473, a phosphorylation required for maximum activation of akt in addition to phosphorylation at threonine 308 by pdk1.
- PDPK1 destabilizes PDPK1 by phosphorylation at Ser241 (SKQARANsFVGTAQY).
  Evidence (PMID 12177059; in vitro): PDK1 kinase activity is negatively regulated by binding to 14-3-3 through the PDK1 autophosphorylation site Ser-241. PDK1 binds to 14-3-3 in vivo and in vitro through the residues surrounding the autophosphorylation site Ser-241 and that the association is achieved only when Ser-241 has been phosphorylated
- PDPK1 up-regulates the activity of PDPK1 by phosphorylation at Ser241 (SKQARANsFVGTAQY).
  Evidence (PMID 11481331; Homo sapiens): In terms of the modulation of PDK1 activity by reversible phosphorylation, five pS sites have been identified on PDK1 in vivo, but only one of these sites, Ser-241 in the activation loop of PDK1, is essential for activity. It seems likely that PDK1 autophosphorylates itself on this residue.
  Evidence (PMID 10455013; Homo sapiens): Pdk1 is itself phosphorylated in vivo and whether phosphorylation plays a role in regulating its activity/ phosphorylation of ser-241 is essential for the activity of 3-phosphoinositide-dependent protein kinase-1
- PDPK1 acts, with unknown effect, on PDPK1 by phosphorylation at Ser410 (GLPQRSGsNIEQYIH), Ser25 (VVLCSCPsPSMVRTQ), Ser396 (SSSSSSHsLSASDTG), Ser393 (MQVSSSSsSHSLSAS).
  Evidence (PMID 10455013; Homo sapiens): 3-phosphoinositide-dependent protein kinase-1 (pdk1) expressed in unstimulated 293 cells was phosphorylated at ser-25, ser-241, ser-393, ser-396 and ser-410 and the level of phosphorylation of each site was unaffected by stimulation with insulin-like growth factor-1. Mutation of ser-241 to ala abolished pdk1 activity, whereas mutation of the other phosphorylation sites individually to ala did not affect pdk1 activity

Genes: ADCY1, AKT1, AKT2, AKT3, CEBPB, CREB1, DLK1, FOXA2, FOXO1, GATA2, HDAC1, HES1, INS, INSR, NR3C1, PDE1A, PDE1B, PDE1C, PDPK1, PIK3CA, PIK3R1, PPARG, PRKACA